# Dried thyroid (JP18)
KEGG drug D01012
Also called: Thyradin (TN)

## Efficacy
  Replenisher (thyroid hormone)

## Targets
  NR1A (THR)

## Pathways of the targets
  Neuroactive ligand-receptor interaction (hsa04080)
  Thyroid hormone signaling pathway (hsa04919)

## Interactions
  Drug interaction

## Class
  Hormonal agent
  DG01953  Thyroid preparation
  DG01608  Thyroid hormone replenisher

## Classification
  Drug groups > Hormonal agent > DG01953  Thyroid preparation > DG01608  Thyroid hormone replenisher > DG01993  Thyroid
  Target-based classification of drugs > Nuclear receptors > Thyroid hormone like receptors > Thyroid hormone receptor (THR) > NR1A (THR)
  Drugs listed in the Japanese Pharmacopoeia > Chemicals

## Comment
  Same as: C08215
  Chemical structure group: DG01993

## Cross-references
  CAS: 8028-36-2
  PubChem: 7848075
  NIKKAJI: J209.266B
